D-2-hydroxyacid dehydrogenase (NADP(+))
Rhea reaction RHEA:12873

Enzyme classification: EC 1.1.1.272, D-2-hydroxyacid dehydrogenase (NADP(+))
Equation: (2R)-hydroxy-4-methylpentanoate + NADP(+) = 4-methyl-2-oxopentanoate + NADPH + H(+)
Left side:
- (2R)-hydroxy-4-methylpentanoate [(R)-2-hydroxy-4-methylpentanoate]: CHEBI:55535; formula C6H11O3, charge -1; SMILES CC(C)C[C@@H](O)C(=O)[O-]
- NADP(+) [NADP(3−)]: CHEBI:58349; formula C21H25N7O17P3, charge -3; SMILES NC(=O)c1ccc[n+]([C@@H]2O[C@H](COP(=O)([O-])OP(=O)([O-])OC[C@H]3O[C@@H](n4cnc5c(N)ncnc54)[C@H](OP(=O)([O-])[O-])[C@@H]3O)[C@@H](O)[C@H]2O)c1
Right side:
- 4-methyl-2-oxopentanoate: CHEBI:17865; formula C6H9O3, charge -1; SMILES CC(C)CC(=O)C(=O)[O-]
- NADPH [NADPH(4−)]: CHEBI:57783; formula C21H26N7O17P3, charge -4; SMILES NC(=O)C1=CN([C@@H]2O[C@H](COP(=O)([O-])OP(=O)([O-])OC[C@H]3O[C@@H](n4cnc5c(N)ncnc54)[C@H](OP(=O)([O-])[O-])[C@@H]3O)[C@@H](O)[C@H]2O)C=CC1
- H(+) [hydron]: CHEBI:15378; formula H, charge 1; SMILES [H+]
Reaction SMILES (left to right): CC(C)C[C@@H](O)C(=O)[O-].NC(=O)C1=CC=C[N+]([C@@H]2O[C@H](COP(=O)([O-])OP(=O)([O-])OC[C@H]3O[C@@H](N4C=NC5=C4N=CN=C5N)[C@H](OP(=O)([O-])[O-])[C@@H]3O)[C@@H](O)[C@H]2O)=C1>>CC(C)CC(=O)C(=O)[O-].NC(=O)C1=CN([C@@H]2O[C@H](COP(=O)([O-])OP(=O)([O-])OC[C@H]3O[C@@H](N4C=NC5=C4N=CN=C5N)[C@H](OP(=O)([O-])[O-])[C@@H]3O)[C@@H](O)[C@H]2O)C=CC1.[H+]
Status: approved, chemically balanced.
Gene Ontology function: GO:0050578 (2R)-2-hydroxyacid dehydrogenase (NADP+) activity
Cross-references: MetaCyc RXN-17525
Specific form of: a (2R)-2-hydroxycarboxylate + NADP(+) = a 2-oxocarboxylate + NADPH + H(+) (RHEA:35735)

Enzymes curated in Swiss-Prot (1 proteins, 1 organisms):
- Aspergillus oryzae (strain ATCC 42149 / RIB 40) (Yellow koji mold): morA, 4-methyl-2-oxopentanoate reductase A (Q2U0N3; physiological direction right-to-left; experimental; PMID:26615399)

Literature: PMID:26615399
